Functional Networking of Human Divergently Paired Genes (DPGs)
Functional Networking of Human Divergently Paired Genes (DPGs). Bin Xie, et al. PLoS One. 2013;8(10):e78896. PMC3815023, F2

Three DPGs are 4998 (ORC1)-84950 (PRPF38A), 246184 (CDC26)-9128(PRPF4), and 10189 (ALYREF)-51529 (APC11). These six genes act as bridges in the regulation between DNA replication, proteolysis, RNA splicing, and cell cycle; the figure is drawn based on KEGG pathway mapping tool.

Possible Homo sapiens genes, matched automatically to the figure's text: STAP1, STAP2, SMAD4, SKP2, CDC20, BUB1, BUB3, PCNA, CDK2, CDC6, MYT1, SNU13, PUF60, CHERP, ISY1, CCDC12, MAGOH, RBM22, AQR
